The antioxidative landscape in the cell, and the corresponding modulators of key players
Targeting the Redox Landscape in Cancer Therapy. Dilip Narayanan, et al. Cancers (Basel). 2020 Jul;12(7):1706. PMC7407119, F2

Schematic overview of the antioxidative landscape in the cell, and the corresponding modulators of key players. Reactive oxygen species (ROS) activate the Nrf2–Keap1 signalling pathway, resulting in induction of the antioxidant response elements (ARE) by Nrf2 in the nucleus. ARE comprise the glutathione (GSH) system, the peroxiredoxin–thioredoxin system, and antioxidative enzymes, such as NAD(P)H dehydrogenases [quinone], superoxide dismutases, and catalase. In the GSH system, the sequential activity of glutamate cysteine ligase (GCL) and glutathione synthetase (GSS) produces the tripeptide GSH. Glutathione peroxidases (GPx), which are often selenoproteins, use GSH to scavenge ROS, resulting in glutathione disulfide (GSSG). Glutathione reductase (GSR) regenerates GSH using FAD and NAD(P)H. GSH is also used for conjugation by glutathione S-transferase (GST) in cellular detoxification processes. In the peroxiredoxin–thioredoxin system, ROS are scavenged by peroxiredoxin (PRDX), resulting in oxidation of PRDX’s peroxidatic cysteine to sulfenic acid or disulfide bonds. Overoxidation yields sulfinic or irreversible sulfonic acid. Thioredoxin (TXN) and the selenoprotein thioredoxin reductase (TxR) regenerate PRDX using FAD and NAD(P)H. Names of pharmaceutical and experimental inhibitors and activators are presented, and the corresponding target sites are indicated by red lines or blue arrows, respectively.

Automatic matches of the figure's words to Homo sapiens gene names (unchecked): GSS, GSR, SFN, LCS1, KEAP1, TXN
